ent-kaur-16-en-19-ol + 2 reduced [2Fe-2S]-[ferredoxin] + O2 + 2 H(+) = ent-kaur-16-en-19-al + 2 oxidized [2Fe-2S]-[ferredoxin] + 2 H2O
Rhea reaction RHEA:61540

Left side:
- ent-kaur-16-en-19-ol: CHEBI:15416; formula C20H32O, charge 0; SMILES C=C1C[C@@]23CC[C@@H]4[C@](C)(CO)CCC[C@@]4(C)[C@@H]2CC[C@H]1C3
- O2 [dioxygen]: CHEBI:15379; formula O2, charge 0; SMILES O=O
- 2 x reduced [2Fe-2S]-[ferredoxin]: GENERIC:10001; reactive part [2Fe-2S](1+) (CHEBI:33738)
- 2 x H(+) [hydron]: CHEBI:15378; formula H, charge 1; SMILES [H+]
Right side:
- ent-kaur-16-en-19-al: CHEBI:15418; formula C20H30O, charge 0; SMILES C=C1C[C@@]23CC[C@H]4[C@@](C)(CCC[C@@]4(C)C=O)[C@@H]2CC[C@H]1C3
- 2 x oxidized [2Fe-2S]-[ferredoxin]: GENERIC:10000; reactive part [2Fe-2S](2+) (CHEBI:33737)
- 2 x H2O [water]: CHEBI:15377; formula H2O, charge 0; SMILES O
Reaction SMILES (left to right): [H][C@]12CC[C@]34CC(=C)[C@@H](CC[C@@]3([H])[C@]1(C)CCC[C@@]2(C)CO)C4.S1[Fe]S[Fe+]1.S1[Fe]S[Fe+]1.O=O.[H+].[H+]>>[H]C(=O)[C@]1(C)CCC[C@]2(C)[C@]1([H])CC[C@]13CC(=C)[C@@H](CC[C@]12[H])C3.S1[Fe+]S[Fe+]1.S1[Fe+]S[Fe+]1.[H]O[H].[H]O[H]
Status: approved, chemically balanced.
Comment: RHEA:61540 part of RHEA:61532

Literature: PMID:27842068, PMID:28858359
